A biosynthetic gene cluster
Organism: Bacillus amyloliquefaciens UMAF6639 (NCBI taxon 1333538)
Biosynthetic class: ribosomal, RiPP
Locus: CP006058.1, positions 2822511-2838784
Annotation: completeness unknown, quality questionable.

Genes, in cluster order
BAMY6639_14485 (AMQ71638.1; 68 aa, + strand): hypothetical protein. predicted role: biosynthetic, additional; domains mature_ha
BAMY6639_14490 (AMQ71639.1; 1047 aa, + strand): hypothetical protein. predicted role: biosynthetic; domains DUF4135, LANC_like
BAMY6639_14495 (AMQ71640.1; 73 aa, + strand): hypothetical protein
BAMY6639_14500 (AMQ71641.1; 52 aa, + strand): hypothetical protein
BAMY6639_14505 (AMQ71642.1; 1023 aa, + strand): hypothetical protein. predicted role: biosynthetic; domains DUF4135, LANC_like
BAMY6639_14510 (AMQ71643.1; 715 aa, + strand): hypothetical protein. predicted role: transport; domains Peptidase_C39
BAMY6639_14515 (AMQ71644.1; 100 aa, + strand): hypothetical protein
BAMY6639_14520 (AMQ70215.1; 306 aa, + strand): bacitracin ABC transporter ATP-binding protein. predicted role: transport
BAMY6639_14525 (AMQ71645.1; 235 aa, + strand): hypothetical protein
BAMY6639_14530 (AMQ71646.1; 246 aa, + strand): hypothetical protein
BAMY6639_14535 (AMQ70216.1; 76 aa, + strand): XRE family transcriptional regulator
BAMY6639_14540 (AMQ70217.1; 304 aa, + strand): lantibiotic ABC transporter ATP-binding protein. predicted role: transport
BAMY6639_14545 (AMQ71647.1; 236 aa, + strand): hypothetical protein
BAMY6639_14550 (AMQ71648.1; 254 aa, + strand): hypothetical protein
BAMY6639_14555 (AMQ71649.1; 464 aa, + strand): hypothetical protein. predicted role: biosynthetic, additional; domains Peptidase_S8

References: PMID 34487591, doi:10.1111/jam.15290

This cluster makes amyloliquecidin GF610 (MIBiG BGC0002663).

Compounds
amyloliquecidin GF610